Regulated entity: DNM1L
Type: protein
Organism: Homo sapiens
Identifier: O00429
Protein name: Dynamin-1-like protein

Curated causal relations that act on it:
1. nitric oxide (small molecule) up-regulates the activity of DNM1L (indirect).
  Evidence (PMID 33850055): Upon viral infection, DDAH2 relocated to mitochondria, where it induced the production of nitric oxide (NO) and the activation of dynamin-related protein 1 (Drp1)
2. Calcineurin (complex: PPP3R1, PPP3CA) up-regulates the activity of DNM1L by dephosphorylation at Ser637 (VPVARKLsAREQRDC).
  Evidence (PMID 18838687; Homo sapiens): When mitochondrial depolarization is associated with sustained cytosolic Ca(2+) rise, it activates the cytosolic phosphatase calcineurin that normally interacts with Drp1. Calcineurin-dependent dephosphorylation of Drp1, and in particular of its conserved serine 637, regulates its translocation to mitochondria as substantiated by site directed mutagenesis.
3. PP2B (protein family: PPP3CB, PPP3CC, PPP3CA) up-regulates the activity of DNM1L by dephosphorylation.
  Evidence (PMID 18838687; Homo sapiens; inferred from 70% family members): When mitochondrial depolarization is associated with sustained cytosolic Ca(2+) rise, it activates the cytosolic phosphatase calcineurin that normally interacts with Drp1. Calcineurin-dependent dephosphorylation of Drp1, and in particular of its conserved serine 637, regulates its translocation to mitochondria as substantiated by site directed mutagenesis.
4. PPP3CA (Protein phosphatase 3 catalytic subunit alpha) up-regulates the activity of DNM1L by dephosphorylation at Ser637 (VPVARKLsAREQRDC).
  Evidence (PMID 18838687; Homo sapiens): When mitochondrial depolarization is associated with sustained cytosolic Ca(2+) rise, it activates the cytosolic phosphatase calcineurin that normally interacts with Drp1. Calcineurin-dependent dephosphorylation of Drp1, and in particular of its conserved serine 637, regulates its translocation to mitochondria as substantiated by site directed mutagenesis.
5. PPP3CB (Serine/threonine-protein phosphatase 2B catalytic subunit beta isoform) up-regulates the activity of DNM1L by dephosphorylation at Ser637 (VPVARKLsAREQRDC).
  Evidence (PMID 18838687; Homo sapiens): When mitochondrial depolarization is associated with sustained cytosolic Ca(2+) rise, it activates the cytosolic phosphatase calcineurin that normally interacts with Drp1. Calcineurin-dependent dephosphorylation of Drp1, and in particular of its conserved serine 637, regulates its translocation to mitochondria as substantiated by site directed mutagenesis.
6. PPP3CC (Serine/threonine-protein phosphatase 2B catalytic subunit gamma isoform) up-regulates the activity of DNM1L by dephosphorylation at Ser637 (VPVARKLsAREQRDC).
  Evidence (PMID 18838687; Homo sapiens): When mitochondrial depolarization is associated with sustained cytosolic Ca(2+) rise, it activates the cytosolic phosphatase calcineurin that normally interacts with Drp1. Calcineurin-dependent dephosphorylation of Drp1, and in particular of its conserved serine 637, regulates its translocation to mitochondria as substantiated by site directed mutagenesis.
7. ABL1 (Tyrosine-protein kinase ABL1) up-regulates the activity of DNM1L by phosphorylation at Tyr449 (IIQHCSNySTQELLR), Tyr368 (CGGARICyIFHETFG), Tyr266 (TDSIRDEyAFLQKKY).
  Evidence (PMID 29022905; Homo sapiens, SH-SY5Y cell): In this study, we found that c-Abl phosphorylated Drp1 at tyrosine 266, 368 and 449 in vitro and in vivo, which augmented the GTPase activity of Drp1 and promoted Drp1-mediated mitochondrial fragmentation.
  Evidence (PMID 29022905; Homo sapiens): Interestingly, we found that Drp1 was a substrate of c-Abl kinase and ectopic expression of c-Abl increased Drp1 's mitochondrial localization and GTPase activity. c-Abl phosphorylates Drp1 at Y266, Y368 and Y449.
8. CAMK1 (Calcium/calmodulin-dependent protein kinase type 1) up-regulates the activity of DNM1L by phosphorylation at Ser637 (VPVARKLsAREQRDC).
  Evidence (PMID 31063459): For example, protein kinase A (PKA) phosphorylation of Drp1S600 has been reported to decrease Drp1 GTPase activity in vitro (23, 24), whereas phosphorylation of the same conserved serine residue by Ca2+-calmodulin–dependent protein kinase Iα (CaMKIα) in Drp1 isoform 3 has been reported to cause a significant increase in mitochondrial fission
9. CDK1 (Cyclin-dependent kinase 1) up-regulates the activity of DNM1L by phosphorylation at Ser616 (PIPIMPAsPQKGHAV).
  Evidence (PMID 26352374; Homo sapiens): Drp1 is phosphorylated at the Ser616 position and activated predominantly by CDK1.
10. CDK5 (Cyclin-dependent kinase 5) up-regulates the activity of DNM1L by phosphorylation at Ser616 (PIPIMPAsPQKGHAV).
  Evidence (PMID 25730670; Homo sapiens): CDK5 activates DRP1 in BTICs. To determine if CDK5 could directly phosphorylate DRP1, we performed an in vitro kinase assay with CDK5, its regulatory partner p25 and GST-DRP1 (wild type or S616A mutant) and found that CDK5 directly phosphorylates DRP1 on the S616 site (Fig. 7d).
11. CyclinB/CDK1 (complex: CDK1, CCNB1) up-regulates the activity of DNM1L by phosphorylation at Ser585 (WRGMLKTSKAEELLA).
  Evidence (PMID 17301055; Homo sapiens, HEK-293 cell): Drp1 was specifically phosphorylated at Ser-585 by Cdk1/cyclin B, which stimulated the mitochondrial fission in mitosis. From these results, we concluded that mitochondrial morphology is regulated by Drp1-dependent mitochondrial fission in mitotic cells
12. ERK1/2 (protein family: MAPK3, MAPK1) up-regulates the activity of DNM1L by phosphorylation at Ser616 (PIPIMPAsPQKGHAV).
  Evidence (PMID 25658205; Homo sapiens, HEK-293 cell): Here, we show that expression of oncogenic Ras or direct activation of the MAPK pathway leads to increased mitochondrial fragmentation and that blocking this phenotype, through knockdown of the mitochondrial fission-mediating GTPase Drp1, inhibits tumor growth. This fission is driven by Erk2-mediated phosphorylation of Drp1 on Serine 616, and both this phosphorylation and mitochondrial fragmentation are increased in human pancreatic cancer.
13. GSK3B (Glycogen synthase kinase-3 beta) up-regulates the activity of DNM1L by phosphorylation at Ser44 (GKSSVLEsLVGRDLL), Ser40 (TQSSGKSsVLESLVG).
  Evidence (PMID 25192600; Homo sapiens, HEK-293 cell): We identified glycogen synthase kinase (GSK)3β-dependent Drp1 phosphorylation at Ser(40) and Ser(44), which increases Drp1 GTPase activity and its mitochondrial distribution and could induce mitochondrial fragmentation.
  Evidence (PMID 25192600; Homo sapiens): The schematic for GSK3beta phosphorylating Drp1 at Ser 40 and Ser 44 was shown.
14. LRRK2 (Leucine-rich repeat serine/threonine-protein kinase 2) up-regulates the activity of DNM1L by phosphorylation at Thr595 (NWRGMLKtSKAEELL).
  Evidence (PMID 23813973; Homo sapiens, HEK-293T cell): LRRK2 G2019S directly bound to and phosphorylated Drp1 at Threonine595, whereas P110 treatment abolished this phosphorylation.Threonine595 phosphorylation of Drp1 by LRRK2 G2019S is required for Drp1-mediated mitochondrial fragmentation and excessive autophagy
15. MTOR (Serine/threonine-protein kinase mTOR) up-regulates the activity of DNM1L by phosphorylation at Ser616 (PIPIMPAsPQKGHAV).
  Evidence (PMID 34535949; Homo sapiens, JURKAT cell): Furthermore, we confirmed also in Jurkat cells that the specific silencing of both ERK1/2 and mTOR by siRNA downregulates Drp1 phosphorylation on Ser616
16. PINK1 (Serine/threonine-protein kinase PINK1, mitochondrial) up-regulates the activity of DNM1L by phosphorylation at Ser616 (PIPIMPAsPQKGHAV).
  Evidence (PMID 32484300; Homo sapiens): We here demonstrate that PINK1 directly phosphorylates Drp1 on S616.
17. PRKCD (Protein kinase C delta type) up-regulates DNM1L by phosphorylation at Ser616 (PIPIMPAsPQKGHAV).
  Evidence (PMID 17301055; Homo sapiens): Drp1 was specifically phosphorylated in mitosis by cdk1/cyclin b on ser-585. Exogenous expression of unphosphorylated mutant drp1s585a led to reduced mitotic mitochondrial fragmentation.
18. RIPK1 (Receptor-interacting serine/threonine-protein kinase 1) up-regulates the activity of DNM1L by phosphorylation at Ser616 (PIPIMPAsPQKGHAV).
  Evidence (PMID 34654937; Homo sapiens): RIPK1 also activates DRP1 by phosphorylating DRP1 at Ser616 in a RIPK3-dependent fashion independent of MLKL.
19. ROCK1 (Rho-associated protein kinase 1) up-regulates the activity of DNM1L by phosphorylation at Ser637 (VPVARKLsAREQRDC).
  Evidence (PMID 31063459; Mus musculus): We have also previously reported that ROCK1-mediated Drp1S600 phosphorylation resulted in enhanced mitochondrial fission in podocytes
20. MFF (Mitochondrial fission factor) up-regulates the activity of DNM1L by relocalization.
  Evidence (PMID 21149567; Homo sapiens): Mff functions as an essential factor in mitochondrial recruitment of Drp1.
21. MTFP1 (Mitochondrial fission process protein 1) up-regulates the activity of DNM1L by relocalization (indirect).
  Evidence (PMID 28918902; Mus musculus, MEF cell): Regardless of the precise mechanism, our data establish MTFP1 as an essential regulator of mitochondrial fission through the modulation of DRP1 phosphorylation and recruitment to the mitochondrion.
22. MUL1 (Mitochondrial ubiquitin ligase activator of NFKB 1) up-regulates the activity of DNM1L by sumoylation at Lys594 (GNWRGMLKTSKAEEL), Lys606 (EELLAEEKSKPIPIM), Lys608 (LLAEEKSKPIPIMPA).
  Evidence (PMID 19638400; Homo sapiens, HEK-293 cell): Through a detailed analysis, we find that Drp1 interacts with the SUMO-conjugating enzyme Ubc9 via multiple regions and demonstrate that Drp1 is a direct target of SUMO modification by all three SUMO isoforms.
  Evidence (PMID 19638400; Homo sapiens, HEK-293 cell): Through detailed analysis, we find that Drp1 interacts with the SUMO-conjugating enzyme Ubc9 via multiple regions and demonstrate that Drp1 is a direct target of SUMO modification by all three SUMO isoforms.
23. PDCD1 (Programmed cell death protein 1) down-regulates the activity of DNM1L (indirect).
  Evidence (PMID 34535949; Homo sapiens, T-lymphocyte): Mechanistically, we provided evidence that PD1 signaling downregulates Drp1 activating phosphorylation on Ser616 (and consequently mitochondrial fragmentation) via the inhibition of ERK1/2 and mTOR kinases.
24. GSK3B (Glycogen synthase kinase-3 beta) down-regulates the activity of DNM1L by phosphorylation at Ser693 (LVGQLYKsSLLDDLL).
  Evidence (PMID 23185298; in vitro): After identifying Ser693 as a GSK3beta phosphorylation site, we also determined that K679 is crucial for GSK3beta-binding, which strongly suggests that Drp1 is a novel substrate for GSK3beta. Our results suggest that GSK3beta-mediated phosphorylation at Ser693 does cause a dramatic decrease of GTPase activity; in contrast, GSK3beta-mediated phosphorylation at Ser693 appears not to affect Drp1 inter-/intra-molecular interactions.
25. PKA (protein family: PRKACA, PRKACG, PRKACB) down-regulates the activity of DNM1L by phosphorylation at Ser637 (VPVARKLsAREQRDC).
  Evidence (PMID 31063459; in vitro): For example, protein kinase A (PKA) phosphorylation of Drp1S600 has been reported to decrease Drp1 GTPase activity in vitro (23, 24), whereas phosphorylation of the same conserved serine residue by Ca2+-calmodulin–dependent protein kinase Iα (CaMKIα) in Drp1 isoform 3 has been reported to cause a significant increase in mitochondrial fission
26. MARCHF5 (E3 ubiquitin-protein ligase MARCHF5) destabilizes DNM1L by polyubiquitination.
  Evidence (PMID 16874301; Homo sapiens, HeLa cell): We found that MITOL associated with and ubiquitinated mitochondrial fission protein hFis1 and Drp1.Pulse–chase experiment also indicated that MITOL overexpression promoted Drp1 turnover.
27. FZR1 (Fizzy-related protein homolog) down-regulates the quantity of DNM1L by ubiquitination.
  Evidence (PMID 21325626; Homo sapiens, HeLa cell): Here we demonstrate that changes in mitochondrial dynamics as cells exit mitosis are driven in part through ubiquitylation of Drp1 catalyzed by the APC/Ccdh1 (anaphase-promoting complex/cyclosome and its coactivator (Cdh1) E3 ubiquiting ligase complex
28. PRKN (E3 ubiquitin-protein ligase parkin) down-regulates the quantity of DNM1L by ubiquitination.
  Evidence (PMID 27597885; Homo sapiens): Parkin interacts with and subsequently ubiquitinates Drp1, thus promoting its proteasome dependent degradation . We have demonstrated that parkin promotes Drp1 degradation after OGDR insult.